Ingenuity pathway analysis (IPA) revealed TGF-beta signaling as the top “connected” network of differentially methylated candidates in HDM-exposed group
Alterations of the Lung Methylome in Allergic Airway Hyper-Responsiveness. Robert YS Cheng, et al. Environ Mol Mutagen. ;55(3):244-255. PMC4125208, F4

Ingenuity pathway analysis (IPA) revealed TGF-beta signaling as the top “connected” network of differentially methylated candidates in HDM-exposed group. Candidates identified from MeDIP-seq are capitalized and in bold. The shapes of candidates in a picture represent the classifications of gene functions. PLCL2, P4HA2, PDE10A, and GAL3ST1 are classified as Enzymes. TGFB2, BMP2a, and IL36B are classified as Cytokine/Growth Factors. TRPM2 are Ion Channels. PRKG2 is a Kinase. CREBZF, SMAD2, and SKI are classified as Transcription Regulator. MSR1 and IL6R belong to Transmembrane Receptor. SLC25A12 belongs to Transporter. UNC93B1, FAM198B and CARTPT are classified as unknown functions. Solid line: direct interaction; broken line: indirect interaction. Candidates indicated by red circle were found to be significantly methylated and expressed (*P < 0.05 in comparison with saline-exposed mice) as assayed by quantitative MSPCR and RTPCR. [Color figure can be viewed in the online issue, which is available at wileyonlinelibrary.com.]

Candidate Homo sapiens genes, from OCR of the figure and alias matching: SLC25A12, SKI, BMP3, SMAD3, UNC93B1, CARTPT, SMAD2, TRPM2, PLCL2, GAL3ST1, TGFB2, MSR1, PDE10A, IL36B, P4HA2, CREBZF, PRKG2
